Organism: Pseudomonas putida (Arthrobacter siderocapsulatus)

Sub-pathway: N(2)-acetyl-L-ornithine from L-glutamate
Step 1 of 4: Amino-acid acetyltransferase, gene argA, UniProt P0A100, EC 2.3.1.1
  L-glutamate + acetyl-CoA = N-acetyl-L-glutamate + CoA + H(+) [RHEA:24292]
  Location: Cytoplasm

Pathway: L-arginine biosynthesis (amino-acid biosynthesis) in Pseudomonas putida (Arthrobacter siderocapsulatus).
